Pathway figure: Leptin and cancer: Pathogenesis and modulation
Paper: Leptin and cancer: Pathogenesis and modulation. Deep Dutta, et al. Indian J Endocrinol Metab. 2012 Dec;16(Suppl 3):S596-S600. PMC3602989, F2
Automatic matches of the figure's words to Homo sapiens gene names (unchecked): LEPR, CRTC2, STK11, CYP19A1
Automatic matches of the figure's words to Mus musculus gene names (unchecked): Lepr, Stat3, Crtc2, Stk11, Cyp19a1

Caption: Leptin produced by cancer cells and adipocytes through ObRb activate JAK/STAT pathway and MAPK pathway which augments AP-1 expression which leads to increased CYP19A1 (aromatase) gene transcription leading to increased local estrogen production, thus augmenting estrogen signaling through ER-945;. Leptin in addition blocks ER-α proteosomal degradation. This ultimately results in increased proliferation of breast cancer cells; JAK: janus kinase; STAT: transducer and activator of transcription; MAPK: mitogen-activated protein kinase; AP-1: activating protein-1; ER: estrogen receptor (adapted from Sebastiano Andò and Stefania Catalano. The multifactorial role of leptin in driving the breast cancer microenvironment Nature Reviews Endocrinology 2012;8:263-25)
